MNXR133489: reaction in the MetaNetX namespace

Reaction: L-Alanyl-D-glutamyl-L-lysyl-D-alanyl-D-alanine (MNXM168073) = L-lysine-D-alanine-D-alanine (MNXM168149) + L-alanyl-L-glutamate (MNXM4026)
Not balanced or not checked.
Compounds:
- L-Alanyl-D-glutamyl-L-lysyl-D-alanyl-D-alanine (MNXM168073; sabiorkM:22902)
- L-lysine-D-alanine-D-alanine (MNXM168149; sabiorkM:22894)
- L-alanyl-L-glutamate (MNXM4026; chebi:61396), C8H13N2O5, charge -1, SMILES C[C@H]([NH3+])C(=O)N[C@@H](CCC(=O)[O-])C(=O)[O-]

The same reaction in each source database:
- SABIO-RK 7806: L-Alanyl-D-glutamyl-L-lysyl-D-alanyl-D-alanine = L-lysine-D-alanine-D-alanine + L-Alanyl-L-glutamate
